MNXR188587: 2-oxoisovalerate dehydrogenase (acylating; 3-methyl-2-oxobutanoate)

Reaction: NADH + 2-methylpropanoyl-CoA + CO2 = CoA + 3-methyl-2-oxobutanoate + NAD(+)
Mass and charge balanced.
EC numbers: 1.2.1.25 (branched-chain alpha-keto acid dehydrogenase system); 1.2.4.4 (3-methyl-2-oxobutanoate dehydrogenase (2-methylpropanoyl-transferring)); 1.8.1.4 (dihydrolipoyl dehydrogenase); 2.3.1.168 (dihydrolipoyllysine-residue (2-methylpropanoyl)transferase); 2.7.11.4 ([3-methyl-2-oxobutanoate dehydrogenase (acetyl-transferring)] kinase)

The same reaction in each source database:
- BiGG OIVD2 (2-oxoisovalerate dehydrogenase (acylating; 3-methyl-2-oxobutanoate)): CO2 CO2 + Nicotinamide adenine dinucleotide - reduced + Isobutyryl-CoA = 3-Methyl-2-oxobutanoate + Coenzyme A + Nicotinamide adenine dinucleotide
- BiGG OIVD2m (2-oxoisovalerate dehydrogenase (acylating; 3-methyl-2-oxobutanoate), mitochondrial): CO2 CO2 + Nicotinamide adenine dinucleotide - reduced + Isobutyryl-CoA = 3-Methyl-2-oxobutanoate + Coenzyme A + Nicotinamide adenine dinucleotide
- KEGG R01210 (3-methyl-2-oxobutanoate:NAD+ oxidoreductase (CoA-mehtylpropanoylating)): 3-Methyl-2-oxobutanoic acid + CoA + NAD+ <=> 2-Methylpropanoyl-CoA + CO2 + NADH + H+
- MetaCyc 1.2.1.25-RXN: 3-methyl-2-oxobutanoate + coenzyme A + NAD+ => isobutanoyl-CoA + CO2 + NADH
- Rhea 13997: 3-methyl-2-oxobutanoate + NAD(+) + CoA = 2-methylpropanoyl-CoA + CO2 + NADH
- SABIO-RK 1443: NAD+ + Coenzyme A + alpha-Ketovaline = NADH + H+ + CO2 + 2-Methylpropanoyl-CoA
- ModelSEED rxn00899 (3-methyl-2-oxobutanoate:NAD+ oxidoreductase (CoA-mehtylpropanoylating); (CoA-mehtylpropanoylating); 2-oxoisovalerate dehydrogenase; 2-oxoisovalerate dehydrogenase (acylating 3-methyl-2-oxobutanoate); 2-oxoisovalerate dehydrogenase (acylating); 2-oxoisovalerate dehydrogenase (acylating- 3-methyl-2-oxobutanoate); 3-Methyl-2-oxobutanoate:NAD+ oxidoreductase; 3-methyl-2-oxobutanoate:NAD+ 2-oxidoreductase (CoA-methyl-propanoylating); R01210; alpha-ketoisovalerate dehydrogenase): NAD + CoA + 3-Methyl-2-oxobutanoate = NADH + CO2 + Isobutyryl-CoA
- ModelSEED rxn27481 (alpha-ketoisovalerate dehydrogenase; (CoA-mehtylpropanoylating); 1.2.1.25-RXN.m; 2-oxoisovalerate dehydrogenase; 2-oxoisovalerate dehydrogenase (acylating 3-methyl-2-oxobutanoate); 2-oxoisovalerate dehydrogenase (acylating); 2-oxoisovalerate dehydrogenase (acylating- 3-methyl-2-oxobutanoate); 3-Methyl-2-oxobutanoate:NAD+ oxidoreductase; 3-methyl-2-oxobutanoate:NAD+ 2-oxidoreductase (CoA-methyl-propanoylating); 3-methyl-2-oxobutanoate:NAD+ oxidoreductase (CoA-mehtylpropanoylating)): NAD + CoA + 3-Methyl-2-oxobutanoate = NADH + CO2 + Isobutyryl-CoA
- VMH OIVD2: Nicotinamide adenine dinucleotide + 3-methyl-2-oxobutanoate + Coenzyme A => Nicotinamide adenine dinucleotide - reduced + Carbon dioxide + isobutyryl-CoA(4-)
- VMH OIVD2m: Nicotinamide adenine dinucleotide + Coenzyme A + 3-methyl-2-oxobutanoate => Nicotinamide adenine dinucleotide - reduced + Carbon dioxide + isobutyryl-CoA(4-)
